Organism: Homo sapiens

Ligands in cell-cell communication lists:
- PTPRC (Receptor-type tyrosine-protein phosphatase C): listed by Baccin 2019 (via LIANA), CellChatDB (via LIANA), CellChatDB v2, CellPhoneDB (via LIANA), CellPhoneDB v5, Cellinker (via LIANA), ConnectomeDB2025, ICELLNET v2, NicheNet v1, NicheNet v2, OmniPath ligrecextra, connectomeDB2020; CD45 signalling; cell-cell contact; receptor-receptor; plasma membrane ligand; inferred from the human pair; PMID 12115612, 7537381, 15240561, 10648410, 16408005
- ST6GAL1 (Beta-galactoside alpha-2,6-sialyltransferase 1): listed by CellTalkDB, Cellinker (via LIANA), ConnectomeDB2025, LIANA consensus, LRdb, NicheNet v2, connectomeDB2020; plasma membrane ligand; PMID 1717156
- HP (Haptoglobin): listed by CellTalkDB, ConnectomeDB2025, LIANA consensus, NicheNet v2; PMID 9127741, 7706301
- IGSF21 (Immunoglobulin superfamily member 21): listed by NicheNet v2

Receptor: CD22
Protein name: B-cell receptor CD22